MNXR150959: (2E,6E)-farnesoate,[reduced NADPH---hemoprotein reductase]:oxygen oxidoreductase

Reaction: juvenile hormone III carboxylate + [Oxidized NADPH---hemoprotein reductase] + H2O = [Reduced NADPH---hemoprotein reductase] + (2E,6E)-farnesoate + O2
Not balanced or not checked.
EC numbers: 1.14.14.128 (farnesoate epoxidase)

The same reaction in each source database:
- KEGG R10925 ((2E,6E)-farnesoate,[reduced NADPH---hemoprotein reductase]:oxygen oxidoreductase): Farnesoic acid + [Reduced NADPH---hemoprotein reductase] + Oxygen <=> Juvenile hormone III acid + [Oxidized NADPH---hemoprotein reductase] + H2O
